TRNA-queuosine biosynthesis in Bacillus anthracis

Class: tRNA modification

Member: S-adenosylmethionine:tRNA ribosyltransferase-isomerase, gene queA (BA_4648), UniProt Q81LH1, EC 2.4.99.17
  7-aminomethyl-7-carbaguanosine(34) in tRNA + S-adenosyl-L-methionine = epoxyqueuosine(34) in tRNA + adenine + L-methionine + 2 H(+) [RHEA:32155]
  Location: Cytoplasm
  Function: Transfers and isomerizes the ribose moiety from AdoMet to the 7-aminomethyl group of 7-deazaguanine (preQ1-tRNA) to give epoxyqueuosine (oQ-tRNA).
  Evidence for the pathway: by sequence model
Member: NADPH-dependent 7-cyano-7-deazaguanine reductase, gene queF (BA_1362), UniProt Q81TC4, EC 1.7.1.13
  7-aminomethyl-7-carbaguanine + 2 NADP(+) = 7-cyano-7-carbaguanine + 2 NADPH + 3 H(+) [RHEA:13409]
  Location: Cytoplasm
  Evidence for the pathway: by sequence model
Member: Epoxyqueuosine reductase, gene queG (BA_0545), UniProt Q81YT7, EC 1.17.99.6
  epoxyqueuosine(34) in tRNA + AH2 = queuosine(34) in tRNA + A + H2O [RHEA:32159]
  Cofactors: cob(II)alamin, [4Fe-4S] cluster
  Location: Cytoplasm
  Evidence for the pathway: by sequence model
Member: Queuine tRNA-ribosyltransferase, gene tgt (BA_4647), UniProt Q81LH2, EC 2.4.2.29
  7-aminomethyl-7-carbaguanine + guanosine(34) in tRNA = 7-aminomethyl-7-carbaguanosine(34) in tRNA + guanine [RHEA:24104]
  Cofactors: Zn(2+)
  Function: Catalyzes the base-exchange of a guanine (G) residue with the queuine precursor 7-aminomethyl-7-deazaguanine (PreQ1) at position 34 (anticodon wobble position) in tRNAs with GU(N) anticodons (tRNA-Asp, -Asn, -His and -Tyr). Catalysis occurs through a double-displacement mechanism. The nucleophile active site attacks the C1' of nucleotide 34 to detach the guanine base from the RNA, forming a covalent enzyme-RNA intermediate. The proton acceptor active site deprotonates the incoming PreQ1, allowing a nucleophilic attack on the C1' of the ribose to form the product. After dissociation, two additional enzymatic reactions on the tRNA convert PreQ1 to queuine (Q), resulting in the hypermodified nucleoside queuosine (7-(((4,5-cis-dihydroxy-2-cyclopenten-1-yl)amino)methyl)-7-deazaguanosine).
  Evidence for the pathway: by sequence model
